Koduru2022 - Lactobacillus plantarum ATCC8014 (BioModels MODEL2210190006): Fatty acid biosynthesis
Organism: Lactiplantibacillus plantarum
69 reactions and 21 genes.

1. 3R 3 Hydroxybutanoyl acyl carrier protein hydro lyase (3HAD100), EC 4.2.1.60
   (R)-3-Hydroxydecanoyl-[acyl-carrier protein] -> H2O + trans-Dec-2-enoyl-[acyl-carrier protein]  (cytoplasm)
   Genes: COBRAProtein5 [CS400_RS07325] or COBRAProtein4 [CS400_RS07290]

2. Decanoyl acyl carrier proteinmalonyl CoA C acyltransferase (EAR100x), EC 1.3.1.9
   H+ + NADH + trans-Dec-2-enoyl-[acyl-carrier protein] -> Decanoyl acyl carrier protein + NAD+  (cytoplasm)
   Genes: COBRAProtein242 [CS400_RS07345]

3. Decanoyl acyl carrier proteinmalonyl acyl carrier protein C acyltransferase (3OAS120), EC 2.3.1.41
   Decanoyl acyl carrier protein + H+ + Malonyl acyl carrier protein -> 3 Oxododecanoyl acyl carrier protein + acyl carrier protein + CO2  (cytoplasm)
   Genes: COBRAProtein15 [CS400_RS07315]

4. 3R 3 Hydroxydodecanoyl acyl carrier proteinNADP oxidoreductase (3OAR120), EC 1.1.1.100
   3 Oxododecanoyl acyl carrier protein + H+ + NADPH -> (R)-3-Hydroxydodecanoyl-[acyl-carrier protein] + NADP+  (cytoplasm)
   Genes: COBRAProtein14 [CS400_RS11600] or COBRAProtein13 [CS400_RS07310]

5. 3R 3 Hydroxybutanoyl acyl carrier protein hydro lyase (3HAD120), EC 4.2.1.61
   (R)-3-Hydroxydodecanoyl-[acyl-carrier protein] -> H2O + trans-Dodec-2-enoyl-[acyl-carrier protein]  (cytoplasm)
   Genes: COBRAProtein5 [CS400_RS07325] or COBRAProtein4 [CS400_RS07290]

6. Dodecanoyl acyl carrier protein malonyl CoA C acyltransferase (EAR120x), EC 1.3.1.9
   H+ + NADH + trans-Dodec-2-enoyl-[acyl-carrier protein] -> Dodecanoyl acyl carrier protein + NAD+  (cytoplasm)
   Genes: COBRAProtein242 [CS400_RS07345]

7. Dodecanoyl acyl carrier proteinmalonyl acyl carrier protein C acyltransferase (3OAS140), EC 2.3.1.41
   Dodecanoyl acyl carrier protein + H+ + Malonyl acyl carrier protein -> 3 Oxotetradecanoyl acyl carrier protein + acyl carrier protein + CO2  (cytoplasm)
   Genes: COBRAProtein15 [CS400_RS07315]

8. 3R 3 Hydroxytetradecanoyl acyl carrier proteinNADP oxidoreductase (3OAR140), EC 1.1.1.100
   3 Oxotetradecanoyl acyl carrier protein + H+ + NADPH -> (R)-3-Hydroxytetradecanoyl-[acyl-carrier protein] + NADP+  (cytoplasm)
   Genes: COBRAProtein14 [CS400_RS11600] or COBRAProtein13 [CS400_RS07310]

9. 3R 3 Hydroxypalmitoyl acyl carrier protein hydro lyase (3HAD140), EC 4.2.1.61
   (R)-3-Hydroxytetradecanoyl-[acyl-carrier protein] -> H2O + trans-Tetradec-2-enoyl-[acyl-carrier protein]  (cytoplasm)
   Genes: COBRAProtein5 [CS400_RS07325] or COBRAProtein4 [CS400_RS07290]

10. Tetradecanoyl acyl carrier proteinmalonyl CoA C acyltransferase (EAR140x), EC 1.3.1.9
   H+ + NADH + trans-Tetradec-2-enoyl-[acyl-carrier protein] -> Tetradecanoyl acyl carrier protein + NAD+  (cytoplasm)
   Genes: COBRAProtein242 [CS400_RS07345]

11. Tetradecanoyl acyl carrier proteinmalonyl acyl carrier protein C acyltransferase (3OAS160), EC 2.3.1.41
   H+ + Malonyl acyl carrier protein + Tetradecanoyl acyl carrier protein -> 3 Oxohexadecanoyl acp + acyl carrier protein + CO2  (cytoplasm)
   Genes: COBRAProtein15 [CS400_RS07315]

12. 3R 3 Hydroxypalmitoyl acyl carrier proteinNADP oxidoreductase (3OAR160), EC 1.1.1.100
   3 Oxohexadecanoyl acp + H+ + NADPH -> R-3-hydroxypalmitoyl-[acyl-carrier protein] + NADP+  (cytoplasm)
   Genes: COBRAProtein14 [CS400_RS11600] or COBRAProtein13 [CS400_RS07310]

13. 3R 3 Hydroxypalmitoyl acyl carrier protein hydro lyase (3HAD160), EC 4.2.1.61
   R-3-hydroxypalmitoyl-[acyl-carrier protein] -> H2O + trans-Hexadec-2-enoyl-[acyl-carrier protein]  (cytoplasm)
   Genes: COBRAProtein5 [CS400_RS07325] or COBRAProtein4 [CS400_RS07290]

14. Hexadecanoyl acyl carrier proteinmalonyl CoA C acyltransferase (EAR160x), EC 1.3.1.9
   H+ + NADH + trans-Hexadec-2-enoyl-[acyl-carrier protein] -> NAD+ + Hexadecanoyl acyl carrier protein  (cytoplasm)
   Genes: COBRAProtein242 [CS400_RS07345]

15. Hexadecanoyl acyl carrier proteinmalonyl acyl carrier protein C acyltransferase (3OAS180), EC 2.3.1.41
   H+ + Malonyl acyl carrier protein + Hexadecanoyl acyl carrier protein -> 3 Oxooctadecanoyl acp + acyl carrier protein + CO2  (cytoplasm)
   Genes: COBRAProtein15 [CS400_RS07315]

16. 3R 3 Hydroxyoctadecanoyl acyl carrier proteinNADP oxidoreductase (3OAR180), EC 1.1.1.100
   3 Oxooctadecanoyl acp + H+ + NADPH -> (R)-3-Hydroxyoctadecanoyl-[acyl-carrier protein] + NADP+  (cytoplasm)
   Genes: COBRAProtein14 [CS400_RS11600] or COBRAProtein13 [CS400_RS07310]

17. 3R 3 Hydroxyoctadecanoyl acyl carrier protein hydro lyase (3HAD180), EC 4.2.1.61
   (R)-3-Hydroxyoctadecanoyl-[acyl-carrier protein] -> H2O + trans-octadec-2-enoyl-[acyl-carrier protein]  (cytoplasm)
   Genes: COBRAProtein5 [CS400_RS07325] or COBRAProtein4 [CS400_RS07290]

18. Octadecanoyl acyl carrier proteinmalonyl CoA C acyltransferase (EAR180x), EC 1.3.1.9
   H+ + NADH + trans-octadec-2-enoyl-[acyl-carrier protein] -> NAD+ + Octadecanoyl-ACP (n-C18:0ACP)  (cytoplasm)
   Genes: COBRAProtein242 [CS400_RS07345]

19. Fatty acid enoyl isomerase (FabM reaction 181) (T2OCTDAI)
   trans-octadec-2-enoyl-[acyl-carrier protein] <-> cis-Octadec-2-enoyl-[acyl-carrier-protein]  (cytoplasm)

20. Acetyl CoA ACP transacylase (ACOATA), EC 2.3.1.38
   acyl carrier protein + Acetyl-CoA <-> Acetyl-ACP + CoA  (cytoplasm)
   Genes: COBRAProtein45 [CS400_RS02735]

21. Acyl-[acyl-carrier-protein]:malonyl-[acyl-carrier-protein] C-acyltransferase (decarboxylating) (KAS14), EC 2.3.1.41
   Acetyl-ACP + H+ + Malonyl acyl carrier protein -> acyl carrier protein + Acetoacetyl acyl carrier protein + CO2  (cytoplasm)
   Genes: COBRAProtein411 [CS400_RS07295]

22. Malonyl CoAacyl carrier protein S malonyltransferase (MCOATA), EC 2.3.1.39
   acyl carrier protein + Malonyl-CoA -> CoA + Malonyl acyl carrier protein  (cytoplasm)
   Genes: COBRAProtein453 [CS400_RS07305]

23. Octanoyl acyl carrier proteinmalonyl acyl carrier protein C acyltransferase decarboxylating (3OAS100), EC 2.3.1.41
   H+ + Malonyl acyl carrier protein + Octanoyl acyl carrier protein -> 3 Oxodecanoyl acyl carrier protein + acyl carrier protein + CO2  (cytoplasm)
   Genes: COBRAProtein15 [CS400_RS07315]

24. 3R 3 Hydroxydecanoyl acyl carrier proteinNADP oxidoreductase (3OAR100), EC 1.1.1.100
   3 Oxodecanoyl acyl carrier protein + H+ + NADPH -> (R)-3-Hydroxydecanoyl-[acyl-carrier protein] + NADP+  (cytoplasm)
   Genes: COBRAProtein14 [CS400_RS11600] or COBRAProtein13 [CS400_RS07310]

25. Butyryl acyl carrier proteinmalonyl acyl carrier proteinC acyltransferase decarboxylating (3OAS60), EC 2.3.1.41
   Butyryl acyl carrier protein + H+ + Malonyl acyl carrier protein -> 3 Oxohexanoyl acyl carrier protein + acyl carrier protein + CO2  (cytoplasm)
   Genes: COBRAProtein15 [CS400_RS07315]

26. 3R 3 Hydroxyhexanoyl acyl carrier proteinNADP oxidoreductase (3OAR60), EC 1.1.1.100
   3 Oxohexanoyl acyl carrier protein + H+ + NADPH -> (R)-3-Hydroxyhexanoyl-[acyl-carrier protein] + NADP+  (cytoplasm)
   Genes: COBRAProtein14 [CS400_RS11600] or COBRAProtein13 [CS400_RS07310]

27. 3R 3 Hydroxybutanoyl acyl carrier protein hydro lyase (3HAD60), EC 4.2.1.58
   (R)-3-Hydroxyhexanoyl-[acyl-carrier protein] -> H2O + trans-Hex-2-enoyl-[acyl-carrier protein]  (cytoplasm)
   Genes: COBRAProtein5 [CS400_RS07325] or COBRAProtein4 [CS400_RS07290]

28. Hexanoyl acyl carrier proteinmalonyl CoA C acyltransferase (EAR60x), EC 1.3.1.9
   H+ + NADH + trans-Hex-2-enoyl-[acyl-carrier protein] -> Hexanoyl acyl carrier protein + NAD+  (cytoplasm)
   Genes: COBRAProtein242 [CS400_RS07345]

29. Hexanoyl acyl carrier proteinmalonyl acyl carrier protein C acyltransferase (3OAS80), EC 2.3.1.41
   H+ + Hexanoyl acyl carrier protein + Malonyl acyl carrier protein -> 3 Oxooctanoyl acyl carrier protein + acyl carrier protein + CO2  (cytoplasm)
   Genes: COBRAProtein15 [CS400_RS07315]

30. 3R 3 Hydroxyoctanoyl acyl carrier proteinNADP oxidoreductase (3OAR80), EC 1.1.1.100
   3 Oxooctanoyl acyl carrier protein + H+ + NADPH -> (R)-3-Hydroxyoctanoyl-[acyl-carrier protein] + NADP+  (cytoplasm)
   Genes: COBRAProtein14 [CS400_RS11600] or COBRAProtein13 [CS400_RS07310]

31. 3R 3 Hydroxybutanoyl acyl carrier protein hydro lyase (3HAD80), EC 4.2.1.58
   (R)-3-Hydroxyoctanoyl-[acyl-carrier protein] -> H2O + trans-Oct-2-enoyl-[acyl-carrier protein]  (cytoplasm)
   Genes: COBRAProtein5 [CS400_RS07325] or COBRAProtein4 [CS400_RS07290]

32. Octanoyl acyl carrier proteinmalonyl CoA C acyltransferase (EAR80x), EC 1.3.1.9
   H+ + NADH + trans-Oct-2-enoyl-[acyl-carrier protein] -> NAD+ + Octanoyl acyl carrier protein  (cytoplasm)
   Genes: COBRAProtein242 [CS400_RS07345]

33. fatty-acyl-ACP hydrolase (FA80ACPHi), EC 3.1.2.14
   H2O + Octanoyl acyl carrier protein -> acyl carrier protein + H+ + octanoate (n-C8:0)  (cytoplasm)
   Genes: COBRAProtein249 [CS400_RS03020]

34. beta-ketoacyl-ACP synthase III (KAS15), EC 2.3.1.41
   Acetyl-CoA + H+ + Malonyl acyl carrier protein -> Acetoacetyl acyl carrier protein + CO2 + CoA  (cytoplasm)
   Genes: COBRAProtein45 [CS400_RS02735] or COBRAProtein411 [CS400_RS07295]

35. 3R 3 Hydroxybutanoyl acyl carrier proteinNADP oxidoreductase (3OAR40), EC 1.1.1.100
   Acetoacetyl acyl carrier protein + H+ + NADPH -> 3R 3 Hydroxybutanoyl acyl carrier protein + NADP+  (cytoplasm)
   Genes: COBRAProtein14 [CS400_RS11600] or COBRAProtein13 [CS400_RS07310]

36. 3R 3 Hydroxybutanoyl acyl carrier protein hydro lyase (3HAD40), EC 4.2.1.58
   3R 3 Hydroxybutanoyl acyl carrier protein -> But-2-enoyl-[acyl-carrier protein] + H2O  (cytoplasm)
   Genes: COBRAProtein5 [CS400_RS07325] or COBRAProtein4 [CS400_RS07290]

37. Butyryl acyl carrier proteinmalonyl CoA C acyltransferase (EAR40x), EC 1.3.1.9
   But-2-enoyl-[acyl-carrier protein] + H+ + NADH -> Butyryl acyl carrier protein + NAD+  (cytoplasm)
   Genes: COBRAProtein242 [CS400_RS07345]

38. 3-oxoacyl-[acyl-carrier-protein] synthase (n-C12:1) (3OAS121), EC 2.3.1.41
   dec3eACP + H+ + Malonyl acyl carrier protein -> 3oddec5eACP + acyl carrier protein + CO2  (cytoplasm)
   Genes: COBRAProtein411 [CS400_RS07295]

39. 3-oxoacyl-[acyl-carrier-protein] reductase (n-C12:1) (3OAR121), EC 1.1.1.100
   3oddec5eACP + H+ + NADPH -> 3hddec5eACP + NADP+  (cytoplasm)
   Genes: COBRAProtein13 [CS400_RS07310] or COBRAProtein14 [CS400_RS11600]

40. 3-hydroxyacyl-[acyl-carrier-protein] dehydratase (n-C12:1) (3HAD121), EC 4.2.1.61
   3hddec5eACP -> H2O + t3ddec5eACP  (cytoplasm)
   Genes: COBRAProtein4 [CS400_RS07290]

41. enoyl-[acyl-carrier protein] reductase II (EAR121x), EC 1.3.1.9
   H+ + NADH + t3ddec5eACP -> Cis-dodec-5-enoyl-[acyl-carrier protein] (n-C12:1) + NAD+  (cytoplasm)
   Genes: COBRAProtein502 [CS400_RS03915]

42. 3-oxoacyl-[acyl-carrier-protein] synthase (n-C14:1) (3OAS141), EC 2.3.1.41
   Cis-dodec-5-enoyl-[acyl-carrier protein] (n-C12:1) + H+ + Malonyl acyl carrier protein -> 3-oxo-cis-myristol-7-eoyl-[acyl-carrier protein] + acyl carrier protein + CO2  (cytoplasm)
   Genes: COBRAProtein411 [CS400_RS07295]

43. 3-oxoacyl-[acyl-carrier-protein] reductase (n-C14:1) (3OAR141), EC 1.1.1.100
   3-oxo-cis-myristol-7-eoyl-[acyl-carrier protein] + H+ + NADPH -> (R)-3-hydroxy-cis-myristol-7-eoyl-[acyl-carrier protein] + NADP+  (cytoplasm)
   Genes: COBRAProtein13 [CS400_RS07310] or COBRAProtein14 [CS400_RS11600]

44. 3-hydroxyacyl-[acyl-carrier-protein] dehydratase (n-C14:1) (3HAD141), EC 4.2.1.61
   (R)-3-hydroxy-cis-myristol-7-eoyl-[acyl-carrier protein] -> H2O + Trans-3-cis-7-myristoleoyl-[acyl-carrier protein]  (cytoplasm)
   Genes: COBRAProtein4 [CS400_RS07290]

45. enoyl-[acyl-carrier protein] reductase II (EAR141x), EC 1.3.1.9
   H+ + NADH + Trans-3-cis-7-myristoleoyl-[acyl-carrier protein] -> NAD+ + Cis-tetradec-7-enoyl-[acyl-carrier protein] (n-C14:1)  (cytoplasm)
   Genes: COBRAProtein502 [CS400_RS03915]

46. fatty-acyl-ACP hydrolase (FA141ACPHi), EC 3.1.2.14
   H2O + Cis-tetradec-7-enoyl-[acyl-carrier protein] (n-C14:1) -> acyl carrier protein + H+ + Tetradecenoate (n-C14:1)  (cytoplasm)
   Genes: COBRAProtein249 [CS400_RS03020]

47. 3-oxoacyl-[acyl-carrier-protein] synthase (n-C16:1) (3OAS161), EC 2.3.1.41
   H+ + Malonyl acyl carrier protein + Cis-tetradec-7-enoyl-[acyl-carrier protein] (n-C14:1) -> 3-oxo-cis-palm-9-eoyl-[acyl-carrier protein] + acyl carrier protein + CO2  (cytoplasm)
   Genes: COBRAProtein411 [CS400_RS07295]

48. 3-oxoacyl-[acyl-carrier-protein] reductase (n-C16:1) (3OAR161), EC 1.1.1.100
   3-oxo-cis-palm-9-eoyl-[acyl-carrier protein] + H+ + NADPH -> (R)-3-hydroxy-cis-palm-9-eoyl-[acyl-carrier protein] + NADP+  (cytoplasm)
   Genes: COBRAProtein13 [CS400_RS07310] or COBRAProtein14 [CS400_RS11600]

49. 3-hydroxyacyl-[acyl-carrier-protein] dehydratase (n-C16:1) (3HAD161), EC 4.2.1.61
   (R)-3-hydroxy-cis-palm-9-eoyl-[acyl-carrier protein] -> H2O + Trans-3-cis-9-palmitoleoyl-[acyl-carrier protein]  (cytoplasm)
   Genes: COBRAProtein4 [CS400_RS07290]

50. enoyl-[acyl-carrier protein] reductase II (EAR161x), EC 1.3.1.9
   H+ + NADH + Trans-3-cis-9-palmitoleoyl-[acyl-carrier protein] -> Hexadecanoyl acyl carrier protein + NAD+  (cytoplasm)
   Genes: COBRAProtein502 [CS400_RS03915]

51. fatty-acyl-ACP hydrolase (FA161ACPHi), EC 3.1.2.14
   H2O + Hexadecanoyl acyl carrier protein -> acyl carrier protein + H+ + Hexadecenoate (n-C16:1)  (cytoplasm)
   Genes: COBRAProtein249 [CS400_RS03020]

52. 3-oxoacyl-[acyl-carrier-protein] synthase (n-C18:1) (3OAS181), EC 2.3.1.41
   H+ + Hexadecanoyl acyl carrier protein + Malonyl acyl carrier protein -> 3ococtd9eACP + acyl carrier protein + CO2  (cytoplasm)
   Genes: COBRAProtein411 [CS400_RS07295]

53. 3-oxoacyl-[acyl-carrier-protein] reductase (n-C18:1) (3OAR181), EC 1.1.1.100
   3ococtd9eACP + H+ + NADPH -> 3hcoctd9eACP + NADP+  (cytoplasm)
   Genes: COBRAProtein13 [CS400_RS07310] or COBRAProtein14 [CS400_RS11600]

54. 3-hydroxyacyl-[acyl-carrier-protein] dehydratase (n-C18:1) (3HAD181), EC 4.2.1.61
   3hcoctd9eACP -> H2O + t3c9octdeACP  (cytoplasm)
   Genes: COBRAProtein4 [CS400_RS07290]

55. enoyl-[acyl-carrier protein] reductase II (EAR181x2), EC 1.3.1.9
   H+ + NADH + t3c9octdeACP -> NAD+ + Cis-octadec-9-enoyl-[acyl-carrier protein] (n-C18 1)  (cytoplasm)
   Genes: COBRAProtein502 [CS400_RS03915]

56. 3-oxoacyl-[acyl-carrier-protein] synthase (n-C18:1) (3OAS181v), EC 2.3.1.41
   H+ + Hexadecanoyl acyl carrier protein + Malonyl acyl carrier protein -> 3-oxo-cis-vacc-11-enoyl-[acyl-carrier protein] + acyl carrier protein + CO2  (cytoplasm)
   Genes: COBRAProtein411 [CS400_RS07295]

57. 3-oxoacyl-[acyl-carrier-protein] reductase (n-C18:1) (3OAR181v), EC 1.1.1.100
   3-oxo-cis-vacc-11-enoyl-[acyl-carrier protein] + H+ + NADPH -> (R)-3-hydroxy-cis-vacc-11-enoyl-[acyl-carrier protein] + NADP+  (cytoplasm)
   Genes: COBRAProtein13 [CS400_RS07310] or COBRAProtein14 [CS400_RS11600]

58. 3-hydroxyacyl-[acyl-carrier-protein] dehydratase (n-C18:1) (3HAD181v), EC 4.2.1.59
   (R)-3-hydroxy-cis-vacc-11-enoyl-[acyl-carrier protein] -> H2O + Trans-3-cis-11-vacceoyl-[acyl-carrier protein]  (cytoplasm)
   Genes: COBRAProtein4 [CS400_RS07290]

59. enoyl-[acyl-carrier protein] reductase II (EAR181x), EC 1.3.1.9
   H+ + NADH + Trans-3-cis-11-vacceoyl-[acyl-carrier protein] -> cvaceACP + NAD+  (cytoplasm)
   Genes: COBRAProtein502 [CS400_RS03915]

60. fatty-acyl-ACP hydrolase (FA160ACPHi), EC 3.1.2.14
   H2O + Hexadecanoyl acyl carrier protein -> acyl carrier protein + H+ + Hexadecanoate (n-C16:0)  (cytoplasm)
   Genes: COBRAProtein249 [CS400_RS03020]

61. Fatty acid enoyl isomerase (FabM reaction) (T2PALMAI)
   trans-Hexadec-2-enoyl-[acyl-carrier protein] <-> cis-Hexadec-2-enoyl-[acyl-carrier protein]  (cytoplasm)

62. fatty-acyl-ACP hydrolase (FA140ACPHi), EC 3.1.2.14
   H2O + Tetradecanoyl acyl carrier protein -> acyl carrier protein + H+ + tetradecanoate (n-C14:0)  (cytoplasm)
   Genes: COBRAProtein249 [CS400_RS03020]

63. fatty-acyl-ACP hydrolase (FA120ACPHi), EC 3.1.2.14
   Dodecanoyl acyl carrier protein + H2O -> acyl carrier protein + Dodecanoate (n-C12:0) + H+  (cytoplasm)
   Genes: COBRAProtein249 [CS400_RS03020]

64. fatty-acyl-ACP hydrolase (FA100ACPHi), EC 3.1.2.14
   Decanoyl acyl carrier protein + H2O -> acyl carrier protein + Decanoate (n-C10:0) + H+  (cytoplasm)
   Genes: COBRAProtein249 [CS400_RS03020]

65. b-ketoacyl synthetase (n-C14:0) (KAS2), EC 2.3.1.41
   Acetyl-CoA + 17 H+ + 6 Malonyl-CoA + 12 NADPH -> 6 CO2 + 7 CoA + 5 H2O + 12 NADP+ + tetradecanoate (n-C14:0)  (cytoplasm)
   Genes: COBRAProtein411 [CS400_RS07295]

66. b-ketoacyl synthetase (n-C16:1) (KAS7), EC 2.3.1.41
   Acetyl-CoA + 19 H+ + 7 Malonyl-CoA + 13 NADPH -> 7 CO2 + 8 CoA + 6 H2O + Hexadecenoate (n-C16:1) + 13 NADP+  (cytoplasm)
   Genes: COBRAProtein411 [CS400_RS07295]

67. b-ketoacyl synthetase (palmitate, n-C16:0) (KAS8), EC 2.3.1.41
   Acetyl-CoA + 20 H+ + 7 Malonyl-CoA + 14 NADPH -> 7 CO2 + 8 CoA + 6 H2O + Hexadecanoate (n-C16:0) + 14 NADP+  (cytoplasm)
   Genes: COBRAProtein411 [CS400_RS07295]

68. Acetyl CoA carbon dioxide ligase ADP forming (ACCOACDL), EC 6.4.1.2
   Acetyl-CoA + Carboxybiotin-carboxyl-carrier protein -> Holo-carboxylase + Malonyl-CoA  (cytoplasm)
   Genes: COBRAProtein745 [CS400_RS07340] and COBRAProtein744 [CS400_RS07335] and COBRAProtein742 [CS400_RS02750] and COBRAProtein743 [CS400_RS02755]

69. biotin carboxyl carrier protein carbon dioxide ligase ADP forming (BTNCC), EC 6.3.4.14
   ATP + Holo-carboxylase + Bicarbonate -> ADP + Carboxybiotin-carboxyl-carrier protein + H+ + Phosphate  (cytoplasm)
   Genes: COBRAProtein754 [CS400_RS03675] or COBRAProtein751 [CS400_RS01625] or COBRAProtein752 [CS400_RS02740] or COBRAProtein753 [CS400_RS02745] or COBRAProtein755 [CS400_RS07320] or COBRAProtein756 [CS400_RS07330]